Reaction: H2O + Hexa-N-acetylchitohexaose <-> Acetate + Penta-N-acetylchitohexaose (SABIO-RK)

Bacillus cereus: peptidoglycan-N-acetylglucosamine deacetylase (EC 3.5.1.104).
  H2O + Hexa-N-acetylchitohexaose => Penta-N-acetylchitohexaose + Acetate; rate law Michaelis-Menten; recombinant; pH 8, 37 °C; kcat/Km(Hexa-N-acetylchitohexaose) 2.56e+04 M^-1 s^-1, Km(Hexa-N-acetylchitohexaose) 0.00045 M, Vmax 0.0004167 mol s^-1 g^-1
Bacillus cereus: peptidoglycan-N-acetylglucosamine deacetylase (EC 3.5.1.104), BC_1960 (Q81EK9). Source: Peptidoglycan N-acetylglucosamine deacetylases from Bacillus cereus, highly conserved proteins in Bacillus anthracis (PMID 15961396).
  Hexa-N-acetylchitohexaose + H2O => Penta-N-acetylchitohexaose + Acetate; rate law Michaelis-Menten; recombinant; pH 6, 50 °C; Vmax 0.0002233 mol s^-1 g^-1, kcat/Km(Hexa-N-acetylchitohexaose) 2.26e+04 M^-1 s^-1, Km(Hexa-N-acetylchitohexaose) 0.0003 M